A biosynthetic gene cluster
Organism: Penicillium roqueforti FM164 (NCBI taxon 1365484)
Biosynthetic class: PKS, Type I (ketide length 6; cyclases AnuB, AnuC)
Locus: HG792017.1, positions 2700147-2728545. Evidence linking the locus to the compound: Heterologous expression [doi:10.1021/acs.orglett.2c02438]
Annotation: completeness complete, quality high, entry pending.

Genes, in cluster order
- PROQFM164_S03g001173 (376 aa, + strand): Aflatoxin biosynthesis regulatory protein
- PROQFM164_S03g001174 (CDM34450.1; 2130 aa, - strand): Beta-ketoacyl synthase. predicted role: biosynthetic; domain order PKS_AT - PKS_DH - PKS_ER - PKS_KR
- PROQFM164_S03g001175 (CDM34451.1; 283 aa, + strand): Short-chain dehydrogenase/reductase SDR. predicted role: biosynthetic, additional
- PROQFM164_S03g001176 (CDM34452.1; 91 aa, - strand)
- PROQFM164_S03g001177 (CDM34453.1; 381 aa, - strand): Short-chain dehydrogenase/reductase SDR. predicted role: biosynthetic, additional; domain order PKS_KR
- PROQFM164_S03g001178 (CDM34454.1; 490 aa, + strand): Cytochrome P450. predicted role: biosynthetic, additional; domains p450
- PROQFM164_S03g001179 (CDM34455.1; 276 aa, - strand): Short-chain dehydrogenase/reductase SDR. predicted role: biosynthetic, additional; domains Polysacc_synt_2
- PROQFM164_S03g001180 (CDM34456.1; 509 aa, + strand): Berberine/berberine-like. predicted role: biosynthetic, additional
- PROQFM164_S03g001181 (CDM34457.1; 451 aa, - strand): Aromatic prenyltransferase, DMATS type. predicted role: biosynthetic; domains dmat
- PROQFM164_S03g001182 (CDM34458.1; 252 aa, + strand): Short-chain dehydrogenase/reductase SDR. predicted role: biosynthetic, additional; domain order PKS_KR
- PROQFM164_S03g001183 (CDM34459.1; 818 aa, + strand): Aromatic-ring hydroxylase-like. predicted role: other

References: doi:10.1021/acs.orglett.2c02438

This cluster makes Annullatin D (MIBiG BGC0003151).

Compounds
- Annullatin D: SMILES CCCCC1C2=C(C3=C(CC(O3)C(C)(C)O)C=C2)C(=O)O1; structure evidence: NMR [doi:10.1021/acs.orglett.2c02438]